Organism: Homo sapiens

Components:
1. EED (Polycomb protein EED, UniProt O75530), 1 copy
2. SUZ12 (Polycomb protein SUZ12, UniProt Q15022)
3. EZH2 (Histone-lysine N-methyltransferase EZH2, UniProt Q15910), 1 copy
4. RBBP7 (Histone-binding protein RBBP7, UniProt Q16576)
5. LCOR (Ligand-dependent corepressor, UniProt Q96JN0)
6. MTF2 (Metal-response element-binding transcription factor 2, UniProt Q9Y483)

EC: 2.1.1.356
Rhea reactions: RHEA:60292
Reactome: R-HSA-5084089
PDB structures: 5H14, 5H15, 5H17, 5H19, 5H24, 5H25, 5WG6, 6U4Y, 7QJU, 6LO2, 5GSA
Evidence: biological system reconstruction evidence based on inference from background scientific knowledge used in manual assertion (ECO:0005547)
References: PMID 33514705, PMID 35800061

Complex: Polycomb repressive complex 2.1,EZH2-RBBP7-PCL2-PALI1 variant
Complex Portal accession: CPX-2314
Also called: ESC/E(Z) complex; PRC2.1 complex

Histone-lysine N-methyltransferase which trimethylates Lys-10 (H3K9me3) and Lys-28 on histone H3 (H3K27me3) leading to transcriptional silencing of genes critical for development and stem cell differentiation. Also mediates mono and dimethylation of H3K27. PRC2 is preferably targeted to CpG islands in cells. EZH2, rather than EZH1, appears to be the main PRC2 methyltransferase and is responsible for the deposition of most H3K27me3 marks. MTF2 regulates the transcriptional networks during embryonic stem cell self-renewal and differentiation

Properties: The core of PRC2 is organized into an upper catalytic lobe comprised of EZH1/2, EED, and the C-terminus of SUZ12, and a lower regulatory lobe containing RBBP4/7 and the N-terminus of SUZ12.

Gene Ontology: negative regulation of transcription by RNA polymerase II (GO:0000122); nucleus (GO:0005634); heterochromatin formation (GO:0031507); ESC/E(Z) complex (GO:0035098); histone methyltransferase activity (H3-K27 specific) (GO:0046976)